MNXR133314: microsomal epoxide hydrolase

Reaction: (1-Chloroethenyl)oxirane (MNXM163933) + H2O (WATER) = 3-Chloro-3-butene-1,2-diol (MNXM166140)
Mass and charge balanced.
Compounds:
- (1-Chloroethenyl)oxirane (MNXM163933; sabiorkM:21342), C4H5ClO, charge 0, SMILES C=C(Cl)C1CO1
- H2O (WATER; mnx:WATER), H2O, charge 0, SMILES [H]O[H]
- 3-Chloro-3-butene-1,2-diol (MNXM166140; sabiorkM:21366), C4H7ClO2, charge 0, SMILES C=C(Cl)C(O)CO
EC numbers: 3.3.2.9 (microsomal epoxide hydrolase)

The same reaction in each source database:
- SABIO-RK 7243: H2O + (1-Chloroethenyl)oxirane = 3-Chloro-3-butene-1,2-diol
